purmorphamine
Homo sapiens, Comparative Toxicogenomics Database, MeSH C470893

Interactions in context:
- purmorphamine inhibits the reaction [Resveratrol results in decreased expression of [BCR protein mutant form binds to ABL1 protein mutant form]] (PMID 22397755)
